Methods to evaluate alterations in polyamine metabolism caused by Helicobacter pylori infection
Methods to evaluate alterations in polyamine metabolism caused by Helicobacter pylori infection. Alain P. Gobert, et al. Methods Mol Biol. ;720:409-425. PMC3069756, F1

H. pylori stimulated synthesis and metabolism of polyamines in macrophages. H. pylori stimulates expression of iNOS, arginase 2, ODC, and SMO. High output iNOS-derived NO kills H. pylori. Polyamines are synthesized through the arginase 2/ODC metabolic pathway. Spermine inhibits iNOS translation. The back-conversion of spermine to spermidine by SMO releases H2O2 that induces macrophage apoptosis.

Candidate Homo sapiens genes, from OCR of the figure and alias matching: HMOX2, SMO
